Occurrence, Cytoplasmic vacuolization (podocyte) leads to Decreased, Sodium reabsorption
Key event relationship 827, AOP-Wiki
Upstream event: Occurrence, Cytoplasmic vacuolization (podocyte)
Downstream event: Decreased, Sodium reabsorption

Taxa (evidence): Sprague-Dawley, human

Part of:
- Kidney dysfunction by decreased thyroid hormone (AOP 128)